Pathway figure: Stable Isotope-Assisted Metabolomics for Network-Wide Metabolic Pathway Elucidation.
Paper: Stable Isotope-Assisted Metabolomics for Network-Wide Metabolic Pathway Elucidation. Darren J. Creek, et al. Anal Chem. 2012 Oct 16;84(20):8442-8447. PMC3472505, F2

Caption: KEGG global pathway map of identified and putatively annotated metabolites labeled by 13C-glucose (red) and unlabeled putative metabolites arising from alternative sources (gray). Inferred potentially active biosynthesis pathways are highlighted; black routes have not previously been known to be active in Trypanosoma brucei. Map generated using IPath tools.
